Caption: Hijacking of the RB-E2F pathway by viral proteins in the fungal ancestor and in cervical cancers. (A) SBF transcription factors in fungi may have arisen through a horizontal gene transfer event involving a virus encoding a KilA-N-related protein. (B) Human papilloma virus (HPV) encodes the E7 oncoprotein, which inhibits RB and activates endogenous E2F transcription factors to drive expression of cellular genes needed for viral replication. E7 is one of the viral genes that is integrated into the genome of most cervical cancer cells.
Paper: Direct Regulation of DNA Repair by E2F and RB in Mammals and Plants: Core Function or Convergent Evolution?. Swarnalatha Manickavinayaham, et al. Cancers (Basel). 2021 Mar;13(5):934. PMC7956360, Figure 2
Pathway figure: Hijacking of the RB-E2F pathway by viral proteins in the fungal ancestor and in cervical cancers
